Target: hsa-miR-329-3p
Organism: Homo sapiens
Identifier: MIMAT0001629

Regulation collected from pathway and interaction resources:
HNF4A (Hepatocyte nuclear factor 4-alpha) induces transcription of hsa-miR-329-3p [TransmiR; PMID 23775631]